References for The Archaeocin/Halocin C8 (HalC8) Family (TC 9.A.45)
============================================================

Besse A., Peduzzi J., Rebuffat S. and Carre-Mlouka A. (2015). Antimicrobial peptides and proteins in the face of extremes: Lessons from archaeocins. Biochimie. 118:344-55.